Caption: —The biosynthetic pathway for the synthesis of 7-deazaguanine derivatives (). A total of 60 bacteriophages were found to contain genes related to the biosynthesis of 7-deazaguanine derivatives. The frequency at which each gene occurred in these bacteriophage genomes is marked in brackets. Substrates are: ADG, 7-amido-7-deazaguanine; CDG, 5-carboxydeazaguanine; CPH4, 6-carboxytetrahydropterin; AS, archeosine; GCHI, GTP cyclohydrolase I (FolE); H2NTP, dihydroneopterinphosphate; TGT, tRNA-guanine transglycosylase; Q, queosine. Genes that are found in bacteriophage genomes are colored purple.
Paper: Comparative Genomics of Bacteriophage of the Genus Seuratvirus. Pavelas Sazinas, et al. Genome Biol Evol. 2018 Jan;10(1):72-76. PMC5758909, F3
Pathway figure: Comparative Genomics of Bacteriophage of the Genus Seuratvirus
